flagellar basal-body rod protein FlgC (flgC, PA1078)

Organism: Pseudomonas aeruginosa PAO1
Location: Periplasmic
General function: bacterial-type flagellum assembly, bacterial-type flagellum-dependent cell motility

Gene Ontology
Component: bacterial-type flagellum basal body, proximal rod; bacterial-type flagellum basal body, rod
Process: bacterial-type flagellum assembly; bacterial-type flagellum-dependent cell motility